L-methionine biosynthesis via de novo pathway in Bacillus subtilis (strain 168)

Class: Amino-acid biosynthesis

Member: Cystathionine gamma-synthase/O-acetylhomoserine (thiol)-lyase, gene metI (BSU11870), UniProt O31631, EC 2.5.1.-
  O-acetyl-L-homoserine + L-cysteine = L,L-cystathionine + acetate + H(+) [RHEA:30931] PMID:11832514
  O-acetyl-L-homoserine + hydrogen sulfide = L-homocysteine + acetate [RHEA:27822] PMID:11832514
  Cofactors: pyridoxal 5'-phosphate
  Location: Cytoplasm

Sub-pathway: L-homocysteine from L-cystathionine
Step 1 of 1: Cystathionine beta-lyase MetC, gene metC (BSU11880), UniProt O31632, EC 4.4.1.13
  L,L-cystathionine + H2O = L-homocysteine + pyruvate + NH4(+) [RHEA:13965] PMID:11832514
  an S-substituted L-cysteine + H2O = a thiol + pyruvate + NH4(+) [RHEA:18121]
  Cofactors: pyridoxal 5'-phosphate
  Location: Cytoplasm
  Function: Catalyzes the transformation of cystathionine into homocysteine. Also exhibits cysteine desulfhydrase activity in vitro, producing sulfide from cysteine.
Step 1 of 1: Cystathionine beta-lyase PatB, gene patB (BSU31440), UniProt Q08432, EC 4.4.1.13
  L,L-cystathionine + H2O = L-homocysteine + pyruvate + NH4(+) [RHEA:13965] PMID:15760717
  an S-substituted L-cysteine + H2O = a thiol + pyruvate + NH4(+) [RHEA:18121]
  Cofactors: pyridoxal 5'-phosphate
  Function: Catalyzes the transformation of cystathionine to homocysteine. Also exhibits cysteine desulfhydrase activity in vitro, producing sulfide from cysteine.

Sub-pathway: L-homoserine from L-aspartate
Step 1 of 3: Aspartokinase 1, gene dapG (BSU16760), UniProt Q04795, EC 2.7.2.4
  L-aspartate + ATP = 4-phospho-L-aspartate + ADP [RHEA:23776]
  Regulation: Diaminopimelate-sensitive.
  Function: Catalyzes the phosphorylation of the beta-carboxyl group of aspartic acid with ATP to yield 4-phospho-L-aspartate, which is involved in the branched biosynthetic pathway leading to the biosynthesis of amino acids threonine, isoleucine and methionine.
Step 1 of 3: Aspartokinase 2, gene lysC (BSU28470), UniProt P08495, EC 2.7.2.4
  L-aspartate + ATP = 4-phospho-L-aspartate + ADP [RHEA:23776] PMID:15033471
  Regulation: Lysine-sensitive. Regulated by degradation in response to starvation of cells for various nutrients. Ammonium starvation induced the fastest aspartokinase II decline, followed by amino acid starvation and glucose limitation.
Step 1 of 3: Aspartokinase 3, gene yclM (BSU03790), UniProt P94417, EC 2.7.2.4
  L-aspartate + ATP = 4-phospho-L-aspartate + ADP [RHEA:23776] PMID:11471740
  Function: Catalyzes the phosphorylation of the beta-carboxyl group of aspartic acid with ATP to yield 4-phospho-L-aspartate, which is involved in the branched biosynthetic pathway leading to the biosynthesis of amino acids threonine, isoleucine and methionine.
Step 2 of 3: Aspartate-semialdehyde dehydrogenase, gene asd (BSU16750), UniProt Q04797, EC 1.2.1.11
  L-aspartate 4-semialdehyde + phosphate + NADP(+) = 4-phospho-L-aspartate + NADPH + H(+) [RHEA:24284]
  Function: Catalyzes the NADPH-dependent formation of L-aspartate-semialdehyde (L-ASA) by the reductive dephosphorylation of L-aspartyl-4-phosphate.
  Evidence for the pathway: by sequence model
Step 3 of 3: Homoserine dehydrogenase, gene hom (BSU32260), UniProt P19582, EC 1.1.1.3
  L-aspartate 4-semialdehyde + NADPH + H(+) => L-homoserine + NADP(+) [RHEA:15761] PMID:33046675
  Cofactors: a metal cation
  Regulation: Feedback inhibition by threonine (PubMed:3139660). Activated by sodium ions (PubMed:33046675).
  Location: Cytoplasm. Secreted
  Function: Catalyzes the conversion of L-aspartate-beta-semialdehyde (L-Asa) to L-homoserine (L-Hse), the third step in the biosynthesis of threonine and methionine from aspartate (PubMed:33046675). Utilizes NADPH but not NADH as coenzyme (PubMed:33046675).
  Evidence for the pathway: by similarity

Sub-pathway: L-methionine from L-homocysteine (MetE route)
Step 1 of 1: 5-methyltetrahydropteroyltriglutamate--homocysteine methyltransferase, gene metE (BSU13180), UniProt P80877, EC 2.1.1.14
  5-methyltetrahydropteroyltri-L-glutamate + L-homocysteine = tetrahydropteroyltri-L-glutamate + L-methionine [RHEA:21196]
  Cofactors: Zn(2+)
  Function: Catalyzes the transfer of a methyl group from 5-methyltetrahydrofolate to homocysteine resulting in methionine formation.
  Evidence for the pathway: by sequence model

Sub-pathway: O-acetyl-L-homoserine from L-homoserine
Step 1 of 1: Homoserine O-acetyltransferase, gene metAA (BSU21910), UniProt P54167, EC 2.3.1.31
  L-homoserine + acetyl-CoA = O-acetyl-L-homoserine + CoA [RHEA:13701]
  Location: Cytoplasm
  Evidence for the pathway: by sequence model
